Caption: Mechanism of cerebral endothelial dysfunction imparted by heavy metal intoxication. Heavy metal can generate reactive oxygen species (ROS)by either direct (Fenton reaction) or indirect pathway (activating NADPH oxidase). Reactive oxygen species bind with the NO and rapidly convert into the peroxynitrite resulting in decreases in the bioavailability of NO in endothelial cells. Reduced NO level activates the Rho-kinase. Elevated ROS activity causes the lipid peroxidation of endothelial cells and thus produces the MDA, which is further toxic to the cell. On the other hand, ROS converts in H2O2 catalyzed by SOD. Finally, the reunion of all these events leads to oxidative insults to the endothelial cell and eventually causes endothelial dysfunction. Abbreviations: ROS: Reactive oxygen species, NADPH oxidase: nicotinamide adenine dinucleotide phosphate oxidase, SOD: Superoxide dismutase, H2O2: Hydrogen peroxide, MDA: Malondialdehyde, NO: Nitric oxide, ONOO: Peroxynitrite, Rho-k: Rho-associated protein kinase.
Paper: Heavy Metal-Induced Cerebral Small Vessel Disease: Insights into Molecular Mechanisms and Possible Reversal Strategies. Jayant Patwa, et al. Int J Mol Sci. 2020 Jun;21(11):3862. PMC7313017, F2
Pathway figure: Cerebral endothelial dysfunction imparted by heavy metal intoxication
